Regulon: ArgR regulon
Species: Bacillus halodurans C-125
Database: RegPrecise 3
Biological process: Arginine biosynthesis; Arginine degradation
Effector: Arginine
Regulator family: ArgR
Regulator locus tag: BH2777
Regulog: ArgR - Bacillales
Regulator type: Transcription factor
Regulation mode: repressor (activator)
Size: 12 genes in 4 operons
Method: comparative genomics reconstruction; positions are relative to the first gene's start codon

Regulated operons:
- artP-artQ-artM. Sites: TTGTGTTAATATACAT at -67 (score 4.1); GTTAATATACATTCAT at -63 (score 4.3). Genes: artP (BH1461): Arginine ABC transporter, substrate-binding protein; artQ (BH1462): Arginine ABC transporter, permease protein; artM (BH1463): Arginine ABC transporter, ATP-binding protein.
- carA-carB-argF. Site: ATGTATAAAAATTCTT at -55 (score 4.6). Genes: carA (BH2896): Carbamoyl-phosphate synthase small chain (EC 6.3.5.5); carB (BH2895): Carbamoyl-phosphate synthase large chain (EC 6.3.5.5); argF (BH2894): Ornithine carbamoyltransferase (EC 2.1.3.3).
- argC-argJ-argB-argD. Sites: ATATATAAAAATACAG at -96 (score 4.1); ATTTATTTTTATTCAG at -76 (score 4.7). Genes: argC (BH2900): N-acetyl-gamma-glutamyl-phosphate reductase (EC 1.2.1.38); argJ (BH2899): Glutamate N-acetyltransferase (EC 2.3.1.35) / N-acetylglutamate synthase (EC 2.3.1.1); argB (BH2898): Acetylglutamate kinase (EC 2.7.2.8); argD (BH2897): Acetylornithine aminotransferase (EC 2.6.1.11).
- argG-argH. Sites: ATGAATATTAATAAGT at -111 (score 4.4); ATGTATAAAAATAATA at -54 (score 4.2). Genes: argG (BH3187): Argininosuccinate synthase (EC 6.3.4.5); argH (BH3186): Argininosuccinate lyase (EC 4.3.2.1).
